Caption: Genome-based pathway prediction for PS degradation in Exiguobacterium sp. RIT 594. (a) PS is presumably depolymerized to styrene and then metabolized via phenylacetic acid (PAA). The initial steps are unknown (question marks) and the genes corresponding to the enzyme activities predicted from the genome annotations are shown in bold italics. (b) The paa gene cluster showing the arrangement of genes and the location in the genome (114,849–125,256 nt). * = alternate start at 114,872 nt. paa1 = phenylacetate-CoA ligase, paa2 = 1,2-phenylacetyl-CoA epoxidase subunit A, paa3 = 1,2-phenylacetyl-CoA epoxidase subunit B (paaH), paa4 = phenylacetate-CoA oxygenase subunit (paaI), paa5 = phenylacetate-CoA oxygenase subunit (paaJ), paa6 = EthD family reductase, paa7 = enoyl-CoA hydratase, paa8 = aldehyde dehydrogenase, paa9 = 3-hydroxyacyl-CoA dehydrogenase, paa10 = acetyl-CoA C-acyltransferase, paa11 = enoyl-CoA hydratase, and paa12 = paa degradation operon negative regulatory protein (paaX). The thioesterase is located separately at 114,128–114,523 nt. The gene names in parentheses indicate the nomenclature used for E. coli K12. The enzymes for styrene epoxide/phenylethanol generation and oxidation to phenylacetaldehyde are missing (indicated by “?”).
Paper: Polystyrene Degradation by Exiguobacterium sp. RIT 594: Preliminary Evidence for a Pathway Containing an Atypical Oxygenase. Anutthaman Parthasarathy, et al. Microorganisms. 2022 Aug;10(8):1619. PMC9416434, F7
Pathway figure: Polystyrene Degradation by Exiguobacterium sp. RIT 594: Preliminary Evidence for a Pathway Containing an Atypical Oxygenase
